Ligand: bone morphogenetic protein 2 (BMP2)
Organism: Homo sapiens

Receptors in cell-cell communication lists:
1. BMPR 1A/1B/2: listed by Kirouac 2010